Cardiolipin synthase (CRLS1, UniProt Q9UJA2)

Organism: Homo sapiens
EC: 2.7.8.-

Function
Catalyzes the reversible phosphatidyl group transfer from one phosphatidylglycerol molecule to another to form cardiolipin (CL) (diphosphatidylglycerol) and glycerol.

Reactions catalysed
PG(16:0/16:0) => CDP-DG(16:0/16:0) + CL(16:0/16:0/16:0/16:0)